NOTCH signaling pathway
Organism: Drosophila melanogaster
Source: FlyPhoneDB

Ligand -> receptor pairs (+ joins subunits):
- Dl -> N
- Ser -> N
- wry -> N

Ligand-side genes: Dl; Ser (Protein serrate); wry
Receptor genes: N (Neurogenic locus Notch protein)